# Tsukubadiene
KEGG compound C21670
Also called: (1S,3aS,5Z,7aS,10aR,11Z)-1,5,8,8,10a-Pentamethyl-2,3,3a,4,7,7a,8,9,10,10a-decahydro-1H-dicyclopenta[a,d][9]annulene

Properties
* Formula: C20H32
* Exact mass: 272.2504
* Mol weight: 272.4681

Reactions
* Geranylgeranyl diphosphate <=> Tsukubadiene + Diphosphate (R11824, EC 4.2.3.159)

Cross-references
* PubChem: 350078247
